Pathway: NAD(+) biosynthesis
Organism: Acetivibrio thermocellus (strain ATCC 27405 / DSM 1237 / JCM 9322 / NBRC 103400 / NCIMB 10682 / NRRL B-4536 / VPI 7372) (Clostridium thermocellum)

Class: Cofactor biosynthesis

Sub-pathway: deamido-NAD(+) from nicotinate D-ribonucleotide
Step 1 of 1: Probable nicotinate-nucleotide adenylyltransferase, gene nadD (Cthe_1241), UniProt A3DEU4, EC 2.7.7.18
  nicotinate beta-D-ribonucleotide + ATP + H(+) = deamido-NAD(+) + diphosphate [RHEA:22860]
  Evidence for the pathway: by sequence model
